MNXR107573: N-benzyloxycarbonylglycine urethanehydrolase

Reaction: CO2 (MNXM13) + glycine (MNXM29) + benzyl alcohol (MNXM562) = H(+) (MNXM1) + N-benzyloxycarbonylglycine (MNXM4725) + H2O (WATER)
Mass and charge balanced.
EC numbers: 3.5.1.58 (N-benzyloxycarbonylglycine hydrolase)

The same reaction in each source database:
- KEGG R02551 (N-benzyloxycarbonylglycine urethanehydrolase): N-Benzyloxycarbonylglycine + H2O <=> Benzyl alcohol + CO2 + Glycine
- MetaCyc N-BENZYLOXYCARBONYLGLYCINE-HYDROLASE-RXN: H+ + N-benzyloxycarbonylglycine + H2O = glycine + CO2 + benzyl alcohol
- Rhea 20900: N-benzyloxycarbonylglycine + H2O + H(+) = benzyl alcohol + glycine + CO2
- ModelSEED rxn01853 (N-Benzyloxycarbonylglycine urethanehydrolase; N-benzyloxycarbonylglycine hydrolase; N-benzyloxycarbonylglycine urethanehydrolase; Nalpha-benzyloxycarbonyl amino acid urethane hydrolase; Nalpha-benzyloxycarbonyl amino acid urethane hydrolase I; Nalpha-carbobenzoxyamino acid amidohydrolase; R02551; benzyloxycarbonylglycine hydrolase): H2O + H+ + N-CBZ-glycine = CO2 + Glycine + Phenylcarbinol
